ARHGAP19: innate immunity interactions
Curated in InnateDB. Organism: Homo sapiens.

ARHGAP19 interacts with POLR2F (transcriptional regulation; ARHGAP19 dna). chromatin immunoprecipitation assay, lymphocyte, Burkitt lymphoma cell line, PMID 23994473